Sitagliptin
KEGG drug group DG00118

[Class]
Antidiabetic agent
DG02044  Hypoglycemic agent
DG01601  DPP-4 inhibitor

[Members]
D08516  Sitagliptin (USAN/INN)  <US>
D06645  Sitagliptin phosphate (USAN); Sitagliptin phosphate hydrate (JP18)  <JP/US>
D12294  Sitagliptin phosphate (JAN)
D13055  Sitagliptin hydrochloride  <US>

[Comment]
ATC code: A10BH01
